D-carnitine degradation II

Organisms with evidence: Pseudomonas putida
Source: MetaCyc
The source copy stores no step order; order and directions below are inferred from shared metabolites.

Reaction steps:
1. D-carnitine <=> L-carnitine (EC 5.1.2.M1; CARNRACE-RXN)
   enzyme: carnitine racemase, gene not recorded
2. NAD+ + L-carnitine <=> 3-dehydrocarnitine + NADH + H+ (EC 1.1.1.108; CARNITINE-3-DEHYDROGENASE-RXN)
   enzyme: L-carnitine dehydrogenase, gene not recorded (protein L-carnitine dehydrogenase subunit)
   enzyme: L-carnitine dehydrogenase, gene not recorded (protein L-carnitine dehydrogenase subunit); cofactors: NAD+; inhibited by Co2+, Cu2+, Mn2+, Li+, Hg2+, p-chloromercuribenzoate, Ni2+, Ca2+, Zn2+, Ag+
   enzyme: L-carnitine dehydrogenase, gene not recorded (protein L-carnitine dehydrogenase subunit); activated by L-carnitine (allosteric); inhibited by Hg2+, CTAB, trimethylamine, D-carnitine (competitive), Cu2+, Zn2+, Pb2+
   enzyme: L-carnitine dehydrogenase [Pseudomonas putida], encoded by PP0302

Genes (1): PP0302

Identifier: PWY-7472
Pathway class: D-Carnitine Degradation
Expected taxonomic range: Pseudomonadota
Key reactions: carnitine racemase
